# WNT2
Organism: Homo sapiens
Protein name: Protein Wnt-2

Receptors in cell-cell communication lists:
1. FZD1 (Frizzled-1): listed by Baccin 2019 (via LIANA), CellCall (via LIANA), CellPhoneDB (via LIANA), CellTalkDB, ConnectomeDB2025, Kirouac 2010 (via LIANA), LRdb, NicheNet v1, NicheNet v2, OmniPath ligrecextra, Pavlicev 2017, Qiao 2014, Ramilowski 2015, connectomeDB2020, iTALK; secreted ligand; literature supported; predicted; stimulation; PMID 10557084
2. FZD9 (Frizzled-9): listed by Baccin 2019 (via LIANA), CellCall (via LIANA), CellPhoneDB (via LIANA), CellTalkDB, ConnectomeDB2025, LRdb, NicheNet v1, NicheNet v2, OmniPath ligrecextra, Pavlicev 2017, Qiao 2014, Ramilowski 2015, connectomeDB2020, iTALK; secreted ligand; inferred from the human pair; literature supported; predicted; stimulation; PMID 12138115, 19038973, 23331499
3. FZD8 (Frizzled-8): listed by Baccin 2019 (via LIANA), CellCall (via LIANA), CellTalkDB, ConnectomeDB2025, LRdb, NicheNet v1, NicheNet v2, OmniPath ligrecextra, Pavlicev 2017, Ramilowski 2015, connectomeDB2020, iTALK; secreted ligand; inferred from the human pair; literature supported; predicted; stimulation; PMID 23815780
4. FZD5 (Frizzled-5): listed by Baccin 2019 (via LIANA), CellCall (via LIANA), CellTalkDB, ConnectomeDB2025, LRdb, NicheNet v1, NicheNet v2, OmniPath ligrecextra, Ramilowski 2015, connectomeDB2020, iTALK; secreted ligand; inferred from the human pair; literature supported; predicted; stimulation; PMID 26198319, 32196115, 18302287, 11092808, 24032637
5. LRP6 (Low-density lipoprotein receptor-related protein 6): listed by CellCall (via LIANA), CellTalkDB, Cellinker (via LIANA), ConnectomeDB2025, LRdb, NicheNet v1, NicheNet v2, OmniPath ligrecextra, Ramilowski 2015, iTALK; putative; predicted; stimulation; PMID 32196115, 20713706, 15578921, 23209147
6. FZD7 (Frizzled-7): listed by CellCall (via LIANA), CellTalkDB, LRdb, NicheNet v1, NicheNet v2, OmniPath ligrecextra, Ramilowski 2015, connectomeDB2020, iTALK; secreted ligand; literature supported; predicted; stimulation; PMID 26198319, 32196115, 23815780
7. FZD3 (Frizzled-3): listed by CellCall (via LIANA), CellPhoneDB (via LIANA), CellTalkDB, LRdb, NicheNet v1, NicheNet v2, Pavlicev 2017, connectomeDB2020; secreted ligand; predicted; PMID 24032637
8. FZD4 (Frizzled-4): listed by CellCall (via LIANA), CellPhoneDB (via LIANA), CellTalkDB, ConnectomeDB2025, LRdb, NicheNet v1, NicheNet v2, connectomeDB2020; secreted ligand; inferred from the human pair; predicted; PMID 24032637, 18302287
9. FZD1+LRP6: listed by CellCall (via LIANA), CellChatDB (via LIANA), CellChatDB v2, Cellinker (via LIANA), ICELLNET v2, LIANA consensus, OmniPath ligrecextra; WNT signalling; secreted signaling; KEGG: hsa04310; Wnt pathway; PMID 23209147, 24032637, 35303793, 10557084
10. FZD3+LRP6: listed by CellCall (via LIANA), CellChatDB (via LIANA), CellChatDB v2, Cellinker (via LIANA), ICELLNET v2, LIANA consensus, OmniPath ligrecextra; WNT signalling; secreted signaling; KEGG: hsa04310; Wnt pathway; PMID 23209147, 24032637, 35303793
11. FZD4+LRP6: listed by CellCall (via LIANA), CellChatDB (via LIANA), CellChatDB v2, Cellinker (via LIANA), ICELLNET v2, LIANA consensus, OmniPath ligrecextra; WNT signalling; secreted signaling; KEGG: hsa04310; Wnt pathway; PMID 23209147, 24032637, 35303793
12. FZD9+LRP6: listed by CellCall (via LIANA), CellChatDB (via LIANA), CellChatDB v2, Cellinker (via LIANA), ICELLNET v2, LIANA consensus, OmniPath ligrecextra; WNT signalling; secreted signaling; KEGG: hsa04310; Wnt pathway; PMID 23209147, 19038973, 24032637, 35303793, 12138115
13. FZD1+LRP5: listed by CellCall (via LIANA), CellChatDB (via LIANA), CellChatDB v2, ICELLNET v2, LIANA consensus, OmniPath ligrecextra; WNT signalling; secreted signaling; KEGG: hsa04310; Wnt pathway; PMID 23209147, 24032637, 35303793
14. FZD10+LRP6: listed by CellCall (via LIANA), CellChatDB (via LIANA), CellChatDB v2, Cellinker (via LIANA), LIANA consensus, OmniPath ligrecextra; WNT signalling; secreted signaling; KEGG: hsa04310; PMID 23209147
15. FZD2 (Frizzled-2): listed by CellCall (via LIANA), CellPhoneDB (via LIANA), CellTalkDB, ConnectomeDB2025, NicheNet v2, connectomeDB2020; secreted ligand; PMID 24032637, 32766155
16. FZD2+LRP6: listed by CellCall (via LIANA), CellChatDB (via LIANA), CellChatDB v2, Cellinker (via LIANA), LIANA consensus, OmniPath ligrecextra; WNT signalling; secreted signaling; KEGG: hsa04310; PMID 23209147
17. FZD3+LRP5: listed by CellCall (via LIANA), CellChatDB (via LIANA), CellChatDB v2, ICELLNET v2, LIANA consensus, OmniPath ligrecextra; WNT signalling; secreted signaling; KEGG: hsa04310; Wnt pathway; PMID 23209147, 24032637, 35303793
18. FZD4+LRP5: listed by CellCall (via LIANA), CellChatDB (via LIANA), CellChatDB v2, ICELLNET v2, LIANA consensus, OmniPath ligrecextra; WNT signalling; secreted signaling; KEGG: hsa04310; Wnt pathway; PMID 23209147, 24032637, 35303793
19. FZD5+LRP6: listed by CellCall (via LIANA), CellChatDB (via LIANA), CellChatDB v2, Cellinker (via LIANA), LIANA consensus, OmniPath ligrecextra; WNT signalling; secreted signaling; KEGG: hsa04310; PMID 23209147
20. FZD6+LRP6: listed by CellCall (via LIANA), CellChatDB (via LIANA), CellChatDB v2, Cellinker (via LIANA), LIANA consensus, OmniPath ligrecextra; WNT signalling; secreted signaling; KEGG: hsa04310; PMID 23209147
21. FZD7+LRP6: listed by CellCall (via LIANA), CellChatDB (via LIANA), CellChatDB v2, Cellinker (via LIANA), LIANA consensus, OmniPath ligrecextra; WNT signalling; secreted signaling; KEGG: hsa04310; PMID 23209147
22. FZD8+LRP6: listed by CellCall (via LIANA), CellChatDB (via LIANA), CellChatDB v2, Cellinker (via LIANA), LIANA consensus, OmniPath ligrecextra; WNT signalling; secreted signaling; KEGG: hsa04310; PMID 23209147
23. FZD9+LRP5: listed by CellCall (via LIANA), CellChatDB (via LIANA), CellChatDB v2, ICELLNET v2, LIANA consensus, OmniPath ligrecextra; WNT signalling; secreted signaling; KEGG: hsa04310; Wnt pathway; PMID 23209147, 19038973, 24032637, 35303793
24. FZD10+LRP5: listed by CellCall (via LIANA), CellChatDB (via LIANA), CellChatDB v2, LIANA consensus, OmniPath ligrecextra; WNT signalling; secreted signaling; KEGG: hsa04310; PMID 23209147
25. FZD2+LRP5: listed by CellCall (via LIANA), CellChatDB (via LIANA), CellChatDB v2, LIANA consensus, OmniPath ligrecextra; WNT signalling; secreted signaling; KEGG: hsa04310; PMID 23209147
26. FZD5+LRP5: listed by CellCall (via LIANA), CellChatDB (via LIANA), CellChatDB v2, LIANA consensus, OmniPath ligrecextra; WNT signalling; secreted signaling; KEGG: hsa04310; PMID 23209147
27. FZD6+LRP5: listed by CellCall (via LIANA), CellChatDB (via LIANA), CellChatDB v2, LIANA consensus, OmniPath ligrecextra; WNT signalling; secreted signaling; KEGG: hsa04310; PMID 23209147
28. FZD7+LRP5: listed by CellCall (via LIANA), CellChatDB (via LIANA), CellChatDB v2, LIANA consensus, OmniPath ligrecextra; WNT signalling; secreted signaling; KEGG: hsa04310; PMID 23209147
29. FZD8+LRP5: listed by CellCall (via LIANA), CellChatDB (via LIANA), CellChatDB v2, LIANA consensus, OmniPath ligrecextra; WNT signalling; secreted signaling; KEGG: hsa04310; PMID 23209147
30. LRP5 (Low-density lipoprotein receptor-related protein 5): listed by CellCall (via LIANA), Cellinker (via LIANA), ConnectomeDB2025, NicheNet v1, NicheNet v2; predicted; PMID 33545636
31. SFRP1 (Secreted frizzled-related protein 1): listed by CellPhoneDB v5, NicheNet v1, Qiao 2014; Signaling by WNT inhibition; ligand-ligand; inhibitory; predicted; PMID 12775774
32. CER1 (Cerberus): listed by CellPhoneDB v5; Signaling by WNT inhibition; ligand-ligand; inhibitory; PMID 10067895
33. FRZB (Secreted frizzled-related protein 3): listed by CellPhoneDB v5; Signaling by WNT inhibition; ligand-ligand; inhibitory; PMID 12775774
34. FZD6 (Frizzled-6): listed by ConnectomeDB2025; PMID 24873871
35. LRP5+FZD1: listed by CellPhoneDB v5; Signaling by WNT; ligand-receptor; PMID 24532711
36. LRP5+FZD10: listed by CellPhoneDB v5; Signaling by WNT; ligand-receptor; PMID 24532711
37. LRP5+FZD2: listed by CellPhoneDB v5; Signaling by WNT; ligand-receptor; PMID 24032637
38. LRP5+FZD3: listed by CellPhoneDB v5; Signaling by WNT; ligand-receptor; PMID 24032637
39. LRP5+FZD4: listed by CellPhoneDB v5; Signaling by WNT; ligand-receptor; PMID 24032637
40. LRP5+FZD5: listed by CellPhoneDB v5; Signaling by WNT; ligand-receptor; PMID 24532711
41. LRP5+FZD6: listed by CellPhoneDB v5; Signaling by WNT; ligand-receptor; PMID 24532711
42. LRP5+FZD7: listed by CellPhoneDB v5; Signaling by WNT; ligand-receptor; PMID 24532711
43. LRP5+FZD8: listed by CellPhoneDB v5; Signaling by WNT; ligand-receptor; PMID 24532711
44. LRP5+FZD9: listed by CellPhoneDB v5; Signaling by WNT; ligand-receptor; PMID 24532711
45. LRP6+FZD1: listed by CellPhoneDB v5; Signaling by WNT; ligand-receptor; PMID 24532711
46. LRP6+FZD10: listed by CellPhoneDB v5; Signaling by WNT; ligand-receptor; PMID 24532711
47. LRP6+FZD2: listed by CellPhoneDB v5; Signaling by WNT; ligand-receptor; PMID 24032637
48. LRP6+FZD3: listed by CellPhoneDB v5; Signaling by WNT; ligand-receptor; PMID 24032637
49. LRP6+FZD4: listed by CellPhoneDB v5; Signaling by WNT; ligand-receptor; PMID 24032637
50. LRP6+FZD5: listed by CellPhoneDB v5; Signaling by WNT; ligand-receptor; PMID 24532711
51. LRP6+FZD6: listed by CellPhoneDB v5; Signaling by WNT; ligand-receptor; PMID 24532711
52. LRP6+FZD7: listed by CellPhoneDB v5; Signaling by WNT; ligand-receptor; PMID 24532711
53. LRP6+FZD8: listed by CellPhoneDB v5; Signaling by WNT; ligand-receptor; PMID 24532711
54. LRP6+FZD9: listed by CellPhoneDB v5; Signaling by WNT; ligand-receptor; PMID 24532711
55. ROR2 (Tyrosine-protein kinase transmembrane receptor ROR2): listed by NicheNet v1; predicted
56. SFRP2 (Secreted frizzled-related protein 2): listed by CellPhoneDB v5; Signaling by WNT inhibition; ligand-ligand; inhibitory; PMID 12775774
57. SFRP4 (Secreted frizzled-related protein 4): listed by CellPhoneDB v5; Signaling by WNT inhibition; ligand-ligand; inhibitory; PMID 12775774
58. SFRP5 (Secreted frizzled-related protein 5): listed by CellPhoneDB v5; Signaling by WNT inhibition; ligand-ligand; inhibitory; PMID 12775774
59. WIF1 (Wnt inhibitory factor 1): listed by CellPhoneDB v5; Signaling by WNT inhibition; ligand-ligand; inhibitory; PMID 12775774